References for The p-Octiphenyl beta-Barrel with LWV Triad (POP-BB) Family (TC 1.D.163)

Talukdar, P., N. Sakai, N. Sordé, D. Gerard, V.M. Cardona, and S. Matile. (2004). Outer surface modification of synthetic multifunctional pores. Bioorg Med Chem 12: 1325-1336.